# C0-C6a:*-C6a:O0+O0-O6a+O6a
KEGG reaction class RC02802 (atom-type changes at the reaction centre, the different atoms and the matched atoms)

## Substrate-product pairs
CO2 / Oxalate

## Reactions
Oxalate + Oxygen <=> Hydrogen peroxide + 2 CO2 (R00273)

## Pathways
Glyoxylate and dicarboxylate metabolism (rn00630)
